iCHOv1: genome-scale metabolic model of Cricetulus griseus
A model in the BiGG Models knowledgebase.

The model has 6663 reactions, 4456 metabolites and 1765 genes. Metabolites by compartment: cytosol 1648, mitochondria 620, extracellular space 606, endoplasmic reticulum 482, golgi apparatus 363, peroxisome/glyoxysome 318, lysosome 260, nucleus 158, intermembrane space of mitochondria 1.

Subsystems (reactions, genes):
- TRANSPORT, EXTRACELLULAR: 1433, 225
- Extracellular exchange: 602, 0
- FATTY ACID OXIDATION: 378, 58
- TRANSPORT, MITOCHONDRIAL: 286, 36
- EICOSANOID METABOLISM: 244, 60
- EXCHANGE: 178, 3
- NUCLEOTIDE INTERCONVERSION: 172, 118
- N-GLYCAN BIOSYNTHESIS: 150, 58
- TRANSPORT, ENDOPLASMIC RETICULAR: 149, 9
- UNASSIGNED: 140, 11
- TRANSPORT, PEROXISOMAL: 108, 1
- TYROSINE METABOLISM: 106, 50
- BILE ACID SYNTHESIS: 105, 25
- TRANSPORT, LYSOSOMAL: 88, 26
- FATTY ACID SYNTHESIS: 83, 18
- SPHINGOLIPID METABOLISM: 82, 57
- TRANSPORT, GOLGI APPARATUS: 78, 12
- VITAMIN A METABOLISM: 74, 19
- ARACHIDONIC ACID METABOLISM: 73, 29
- MISCELLANEOUS: 69, 68
- INOSITOL PHOSPHATE METABOLISM: 68, 65
- TRYPTOPHAN METABOLISM: 66, 56
- TRANSPORT, NUCLEAR: 65, 0
- STEROID METABOLISM: 64, 40
- GLYCEROPHOSPHOLIPID METABOLISM: 64, 77
- UREA CYCLE: 63, 25
- KERATAN SULFATE DEGRADATION: 61, 13
- KERATAN SULFATE SYNTHESIS: 59, 21
- FOLATE METABOLISM: 59, 11
- R GROUP SYNTHESIS: 50, 0
- ANDROGEN AND ESTROGEN SYNTHESIS AND METABOLISM: 50, 15
- CHOLESTEROL METABOLISM: 49, 26
- ARGININE AND PROLINE METABOLISM: 46, 41
- BLOOD GROUP SYNTHESIS: 46, 21
- CHONDROITIN SYNTHESIS: 45, 41
- PHOSPHATIDYLINOSITOL PHOSPHATE METABOLISM: 44, 27
- GLYCOLYSIS/GLUCONEOGENESIS: 41, 71
- METHIONINE AND CYSTEINE METABOLISM: 37, 24
- VALINE, LEUCINE, AND ISOLEUCINE METABOLISM: 37, 38
- PURINE CATABOLISM: 36, 12
- CHONDROITIN SULFATE DEGRADATION: 36, 12
- Intracellular demand: 36, 0
- PYRIMIDINE CATABOLISM: 35, 14
- PENTOSE PHOSPHATE PATHWAY: 35, 23
- GLYCINE, SERINE, ALANINE AND THREONINE METABOLISM: 34, 28
- AMINOSUGAR METABOLISM: 33, 29
- STARCH AND SUCROSE METABOLISM: 33, 20
- PYRUVATE METABOLISM: 32, 36
- VITAMIN D METABOLISM: 28, 5
- LYSINE METABOLISM: 27, 40
- FRUCTOSE AND MANNOSE METABOLISM: 27, 26
- HEPARAN SULFATE DEGRADATION: 27, 8
- NUCLEOTIDES: 25, 18
- XENOBIOTICS METABOLISM: 25, 8
- VITAMIN E METABOLISM: 23, 4
- TETRAHYDROBIOPTERIN METABOLISM: 22, 6
- NAD METABOLISM: 22, 17
- CITRIC ACID CYCLE: 18, 24
- COA SYNTHESIS: 18, 7
- ALANINE AND ASPARTATE METABOLISM: 17, 17
- PYRIMIDINE SYNTHESIS: 17, 11
- GLYOXYLATE AND DICARBOXYLATE METABOLISM: 17, 29
- SELENOAMINO ACID METABOLISM: 16, 17
- N-GLYCAN DEGRADATION: 16, 17
- GLUTATHIONE METABOLISM: 16, 14
- BETA-ALANINE METABOLISM: 15, 23
- O-GLYCAN SYNTHESIS: 15, 27
- CYTOCHROME METABOLISM: 15, 26
- GLUTAMATE METABOLISM: 15, 13
- HISTIDINE METABOLISM: 15, 28
- UBIQUINONE SYNTHESIS: 14, 4
- VITAMIN C METABOLISM: 14, 17
- LINOLEATE METABOLISM: 14, 6
- PURINE SYNTHESIS: 13, 6
- TRIACYLGLYCEROL SYNTHESIS: 13, 30
- GLYCOSPHINGOLIPID METABOLISM: 13, 4
- PROPANOATE METABOLISM: 12, 15
- PHENYLALANINE METABOLISM: 12, 28
- BIOTIN METABOLISM: 12, 2
- HEME SYNTHESIS: 11, 8
- VITAMIN B6 METABOLISM: 11, 7
- GALACTOSE METABOLISM: 10, 17
- OXIDATIVE PHOSPHORYLATION: 9, 116
- LIMONENE AND PINENE DEGRADATION: 9, 29
- TAURINE AND HYPOTAURINE METABOLISM: 8, 3
- C5-BRANCHED DIBASIC ACID METABOLISM: 8, 3
- GLYCOSYLPHOSPHATIDYLINOSITOL (GPI)-ANCHOR BIOSYNTHESIS: 8, 5
- FATTY ACID ELONGATION: 8, 6
- VITAMIN B2 METABOLISM: 7, 10
- ROS DETOXIFICATION: 7, 4
- GLYCINE, SERINE, AND THREONINE METABOLISM: 6, 9
- THIAMINE METABOLISM: 6, 2
- PROTEIN PRODUCTION: 6, 0
- ALKALOID SYNTHESIS: 5, 7
- SQUALENE AND CHOLESTEROL SYNTHESIS: 5, 4
- HYALURONAN METABOLISM: 5, 8
- UREA CYCLE/AMINO GROUP METABOLISM: 5, 15
- COA CATABOLISM: 5, 1
- BUTANOATE METABOLISM: 4, 7
- Intracellular source/sink: 4, 0
- NUCLEOTIDE SALVAGE PATHWAY: 3, 2
- CARNITINE SHUTTLE: 3, 2
- HEME DEGRADATION: 3, 4
- VITAMIN B12 METABOLISM: 3, 1
- D-ALANINE METABOLISM: 3, 3
- Biomass and maintenance functions: 3, 0
- CYSTEINE METABOLISM: 3, 3
- FATTY ACID METABOLISM: 2, 5
- STILBENE, COUMARINE AND LIGNIN SYNTHESIS: 2, 0
- CYP METABOLISM: 2, 2
- METHIONINE METABOLISM: 2, 3
- LIPOATE METABOLISM: 2, 0
- PENTOSE AND GLUCURONATE INTERCONVERSIONS: 2, 3
- VITAMIN D: 1, 1
- AMINO ACID DERIVATIVE: 1, 2
- ASCORBATE AND ALDARATE METABOLISM: 1, 1
- SPERMINE DEGRADATION: 1, 1
- NUCLEOTIDE SUGAR METABOLISM: 1, 1
- PYRIMIDINE BIOSYNTHESIS: 1, 2
- SALVAGE PATHWAY: 1, 1
- GLYCEROLIPID METABOLISM: 1, 2

Biomass reaction Biomass function: 0.449091 L-Alanine + 0.246927 L-Arginine + 0.208892 L-Asparagine + 0.257573 L-Aspartate + 29.9348 ATP + 0.0869709 Chsterol c + 0.00663211 Cardiolipin + 0.0973551 CTP + 0.0830836 L-Cysteine + 0.0357782 DATP + 0.0251727 DCTP + 0.0251727 DGTP + 0.0357782 DTTP + 0.353207 L-Glutamine + 0.303246 L-Glutamate + 0.47669 Glycine + 0.0256859 Glycogen, structure 2 (glycogenin-1,6-{7[1,4-Glc], 4[1,4-Glc]}) + 0.102935 GTP + 24.7485 H2O + 0.0962165 L-Histidine + 0.220172 L-Isoleucine + 0.427292 L-Leucine + 0.387642 L-Lysine + 0.105583 L-Methionine + 0.00171944 Phosphatidate(2-) + 0.0181769 1-phosphatidyl-1D-myo-inositol(1-) + 0.130186 Phosphatidylcholine + 0.0498637 Phosphatidylethanolamine + 0.0014738 Phosphatidylglycerol(1-) + 0.186721 L-Phenylalanine + 0.22206 L-Proline + 0.0164575 Phosphatidylserine + 0.323 L-Serine + 0.0213701 Sphingomyelin betaine + 0.0108368 Triglyceride + 0.255371 L-Threonine + 0.025173 L-Tryptophan + 0.131253 L-Tyrosine + 0.085376 UTP + 0.322626 L-Valine + 0.0559823 Cholesterol ester => 29.8303 ADP + 29.8303 H+ + 29.8303 Phosphate + 0.512103 Diphosphate

Biomass reaction Biomass for a producing cell line: 0.567734 L-Alanine + 0.312162 L-Arginine + 0.264078 L-Asparagine + 0.32562 L-Aspartate + 29.872 ATP + 0.0347696 Chsterol c + 0.00265142 Cardiolipin + 0.0388163 CTP + 0.105033 L-Cysteine + 0.0133634 DATP + 0.00940217 DCTP + 0.00940217 DGTP + 0.0133634 DTTP + 0.446519 L-Glutamine + 0.383359 L-Glutamate + 0.602624 Glycine + 0.0256859 Glycogen, structure 2 (glycogenin-1,6-{7[1,4-Glc], 4[1,4-Glc]}) + 0.0410411 GTP + 23.406 H2O + 0.121635 L-Histidine + 0.278338 L-Isoleucine + 0.540177 L-Leucine + 0.490052 L-Lysine + 0.133476 L-Methionine + 0.000687405 Phosphatidate(2-) + 0.00726685 1-phosphatidyl-1D-myo-inositol(1-) + 0.0520464 Phosphatidylcholine + 0.0199347 Phosphatidylethanolamine + 0.000589204 Phosphatidylglycerol(1-) + 0.236049 L-Phenylalanine + 0.280725 L-Proline + 0.00657945 Phosphatidylserine + 0.408331 L-Serine + 0.00854346 Sphingomyelin betaine + 0.00433238 Triglyceride + 0.322836 L-Threonine + 0.0318233 L-Tryptophan + 0.165929 L-Tyrosine + 0.0340401 UTP + 0.407859 L-Valine + 0.0223809 Cholesterol ester => 29.8303 ADP + 29.8303 H+ + 29.8303 Phosphate + 0.201108 Diphosphate